Organism: Homo sapiens
Source: UbiBrowser, known E3 ligase substrates

Substrates (2):
- PPP2R5B (protein phosphatase 2 regulatory subunit B'beta): PMID 23135275
- RBBP8 (RB binding protein 8, endonuclease): PMID 27561354

E3 family: SINGLE_OTHER
E3 ubiquitin ligase: KLHL15 (kelch like family member 15)
